INPP5K, inositol polyphosphate-5-phosphatase K (Macaca mulatta)
============================================================

Lipid-related gene in the LIPID MAPS Proteome Database (LMP014265). Gene ID 721222. UniProt F7BZ97.

Map Location: chromosome:16
KEGG pathways: Inositol phosphate metabolism; Inositol phosphate metabolism, Ins(1,3,4,5)P4 => Ins(1,3,4)P3 => myo-inositol; Metabolic pathways; Phosphatidylinositol signaling system
GO function: inositol bisphosphate phosphatase activity (ISS); inositol trisphosphate phosphatase activity (IEA); phosphatidylinositol-3,4,5-trisphosphate 5-phosphatase activity (ISS); phosphatidylinositol phosphate 5-phosphatase activity (ISS); phosphatidylinositol trisphosphate phosphatase activity (ISS); vasopressin receptor activity (ISS)
GO process: cellular response to cAMP (ISS); cellular response to epidermal growth factor stimulus (ISS); cellular response to hormone stimulus (ISS); cellular response to insulin stimulus (ISS); cellular response to tumor necrosis factor (ISS); dephosphorylation (ISS); glucose homeostasis (ISS); G-protein coupled receptor signaling pathway (ISS); inositol phosphate dephosphorylation (IEA); in utero embryonic development (IEA); negative regulation by host of viral transcription (ISS); negative regulation of calcium ion transport (ISS); negative regulation of dephosphorylation (ISS); negative regulation of glucose transport (ISS); negative regulation of glycogen biosynthetic process (ISS); negative regulation of glycogen (starch) synthase activity (ISS); negative regulation of insulin receptor signaling pathway (ISS); negative regulation of MAP kinase activity (ISS); negative regulation of peptidyl-serine phosphorylation (ISS); negative regulation of peptidyl-threonine phosphorylation (ISS); negative regulation of protein kinase activity (ISS); negative regulation of protein kinase B signaling (ISS); negative regulation of protein phosphorylation (ISS); negative regulation of protein targeting to membrane (ISS); negative regulation of single stranded viral RNA replication via double stranded DNA intermediate (ISS); negative regulation of stress fiber assembly (ISS); negative regulation of transcription, DNA-templated (ISS); phosphatidylinositol dephosphorylation (ISS); positive regulation of renal water transport (ISS); positive regulation of transcription, DNA-templated (ISS); positive regulation of urine volume (ISS); protein targeting to plasma membrane (ISS); regulation of glycogen biosynthetic process (ISS); ruffle assembly (ISS)
GO component: cytoplasm (ISS); cytosol (ISS); endoplasmic reticulum (ISS); membrane (ISS); neuron projection (ISS); nucleus (ISS); perinuclear region of cytoplasm (ISS); plasma membrane (ISS); ruffle (ISS); ruffle membrane (ISS); trans-Golgi network (ISS)
Domains: Endonuclease/exonuclease/phosphatase; Inositol polyphosphate-related phosphatase